Candidate Homo sapiens genes, from OCR of the figure and alias matching: CASP4, FAS, CASP9, CASP14, CASP7, CASP2, CASP5, CASP6, CASP1, CASP12, CASP3, FBN1, UCP2, CASP8, CASP10

Caption: In the presence of metabolic stress, there is more glucose (Glc) or fatty acids (FAs) being oxidized in the TCA cycle in β-cell mitochondria, which pushes more electron donors (NADH and FADH2) into the electron transport chain (ETC) resulting in more ROS production. Under moderate stress, ROS causes cardiolipin oxidation, which may mitigate ROS generation through its interaction with respiratory chain proteins or UCP2. After ROS damage, iPLA2β/MLCLAT-mediated deacylation and reacylation promptly repair the oxidized cardiolipin. Under conditions of high oxidative stress or a defect in repair system, the accumulation of oxidized cardiolipin may activate UCP2, impairing the glucose-stimulated insulin secretion and free cytochrome c, triggering apoptosis, which lead to β-cell failure and, ultimately, the onset of type 2 diabetes. Block arrows indicate the iPLA2β-mediated deacylation. CL, cardiolipin; MLCLAT, monolysocardiolipin acyltransferase. Black arrows show the stimulatory pathway; dashed line, the inhibitory pathway.
Paper: The Role of Peroxidation of Mitochondrial Membrane Phospholipids in Pancreatic β-Cell Failure. Zhongmin A. Ma. Curr Diabetes Rev. ;8(1):69-75. PMC4884441, F1
Pathway figure: Peroxidation of Mitochondrial Membrane Phospholipids in Pancreatic Beta-Cell Failure
